MNXR146137: L-proline:tRNA(Pro) ligase (AMP-forming)

Reaction: L-proline (MNXM114) + ATP (MNXM3) + a tRNAPro (MNXM90667) = diphosphate (MNXM11) + AMP (MNXM728294) + L-Prolyl-tRNA(Pro) (MNXM732984)
Not balanced or not checked.
Compounds:
- L-proline (MNXM114; chebi:60039), C5H9NO2, charge 0, SMILES O=C([O-])[C@@H]1CCC[NH2+]1
- ATP (MNXM3; chebi:30616), C10H12N5O13P3, charge -4, SMILES NC1=NC=NC2=C1N=CN2[C@@H]1O[C@H](COP(=O)([O-])OP(=O)([O-])OP(=O)([O-])[O-])[C@@H](O)[C@H]1O
- a tRNAPro (MNXM90667; metacycM:PRO-tRNAs), C28H34N11O21P3*, charge -3, SMILES [*]OP(=O)([O-])OC[C@H]1O[C@@H](N2C=CC(N)=NC2=O)[C@H](O)[C@@H]1OP(=O)([O-])OC[C@H]1O[C@@H](N2C=CC(N)=NC2=O)[C@H](O)[C@@H]1OP(=O)([O-])OC[C@H]1O[C@@H](N2C=NC3=C(N)N=CN=C32)[C@H](O)[C@@H]1O
- diphosphate (MNXM11; chebi:33019), HO7P2, charge -3, SMILES [H]OP(=O)([O-])OP(=O)([O-])[O-]
- AMP (MNXM728294; chebi:456215), C10H12N5O7P, charge -2, SMILES NC1=NC=NC2=C1N=CN2[C@@H]1O[C@H](COP(=O)([O-])[O-])[C@@H](O)[C@H]1O
- L-Prolyl-tRNA(Pro) (MNXM732984; seedM:cpd12164)
EC numbers: 6.1.1.15 (proline--tRNA ligase)

The same reaction in each source database:
- ModelSEED rxn06445 (L-proline:tRNA(Pro) ligase (AMP-forming); L-Proline:tRNA(Pro) ligase (AMP-forming); Prolyl-tRNA synthetase; R03661; proline--trna ligase): ATP + L-Proline + tRNA(Pro) = PPi + AMP + 2 H+ + L-Prolyl-tRNA(Pro)
